Ligand: compound E3
Type: synthetic organic

Targets:
Erythrocyte urea transporter [Slc14a1] (inhibitor, inhibition; pIC50 8.1; rat; PMID 40299675, 40523902)
Erythrocyte urea transporter [SLC14A1] (inhibitor, inhibition; pIC50 7.6; human; PMID 40299675, 40523902)
Erythrocyte urea transporter [Slc14a1] (inhibitor, inhibition; pIC50 7.3; mouse; PMID 40299675, 40523902)
Kidney urea transporter [SLC14A2] (inhibitor, inhibition; pIC50 7.7; human; PMID 40299675, 40523902)